Pathway figure: Anti-cancer mechanisms of five agents (1) resveratrol induces growth inhibition and apoptosis in colon cancer DLD-1 cells by reducing miRNA-96 expression through MAPK/ERK1/2 signaling pathway activation
Paper: Natural Products Treat Colorectal Cancer by Regulating miRNA. Shuoxi Guo, et al. Pharmaceuticals (Basel). 2023 Aug;16(8). PMC10459054, F2
Candidate Homo sapiens genes, from OCR of the figure and alias matching: EGFR, MTOR, ERBB3, MIR4500, BAX, MECOM, GCNT3, STAT3

Caption: Anti-cancer mechanisms of five agents (1) resveratrol induces growth inhibition and apoptosis in colon cancer DLD-1 cells by reducing miRNA-96 expression through MAPK/ERK1/2 signaling pathway activation. (2) Picrasidine induces apoptosis and G0/G1 cell cycle arrest in colon cancer cells by upregulating miR-22, which targets the mRNA 3′-untranslated region of ERBB3 and MECOM and the Wnt/β-catenin and MEK/ERK pathways. (3) Rosemary extract prevents colon cancer cell metastasis and dysplasia via GCNT3, the target of miR-15b. (4) UA induces apoptosis by regulating Bax and Bcl-2 and upregulating miR-4500 expression in CRC cells through the p53 pathway, inhibiting STAT3 phosphorylation. (5) Curcumin is involved in NF-κB inflammatory process and regulates the Akt/mTOR pathway by downregulating EGFR and oncogenic miR-21 and upregulating mir-200 family translation, promoting apoptosis
